Equation: IMP + diphosphate = hypoxanthine + 5-phospho-alpha-D-ribose 1-diphosphate
Left side:
- IMP [IMP(2−)]: CHEBI:58053; formula C10H11N4O8P, charge -2; SMILES O=c1[nH]cnc2c1ncn2[C@@H]1O[C@H](COP(=O)([O-])[O-])[C@@H](O)[C@H]1O
- diphosphate [diphosphate(3−)]: CHEBI:33019; formula HO7P2, charge -3; SMILES O=P([O-])([O-])OP(=O)([O-])O
Right side:
- hypoxanthine: CHEBI:17368; formula C5H4N4O, charge 0; SMILES O=c1[nH]cnc2nc[nH]c12
- 5-phospho-alpha-D-ribose 1-diphosphate [5-O-phosphonato-α-D-ribofuranosyl diphosphate(5−)]: CHEBI:58017; formula C5H8O14P3, charge -5; SMILES O=P([O-])([O-])OC[C@H]1O[C@H](OP(=O)([O-])OP(=O)([O-])[O-])[C@H](O)[C@@H]1O
Reaction SMILES (left to right): O=C1NC=NC2=C1N=CN2[C@@H]1O[C@H](COP(=O)([O-])[O-])[C@@H](O)[C@H]1O.O=P([O-])([O-])OP(=O)([O-])O>>O=C1NC=NC2=C1N/C=N\2.O=P([O-])([O-])OC[C@H]1O[C@H](OP(=O)([O-])OP(=O)([O-])[O-])[C@H](O)[C@@H]1O
Status: approved, chemically balanced.

Enzymes curated in Swiss-Prot (228 proteins, 220 organisms):
- Escherichia coli (strain K12): hpt (P0A9M2; physiological direction right-to-left; experimental; PMID:12070315); gpt (P0A9M5; physiological direction right-to-left; experimental; PMID:3886014, PMID:9100006)
- Homo sapiens (Human): HPRT1 (P00492; physiological direction right-to-left; experimental; PMID:10338013, PMID:19527031)
- Methanothermobacter marburgensis (strain ATCC BAA-927 / DSM 2133 / JCM 14651 / NBRC 100331 / OCM 82 / Marburg) (Methanobacterium thermoautotrophicum): hpt (O33174; experimental; PMID:10074097)
- Mycobacterium tuberculosis (strain ATCC 25618 / H37Rv): hpt (P9WHQ9; physiological direction right-to-left; experimental; PMID:19362594, PMID:25915781)
- Saccharomyces cerevisiae (strain ATCC 204508 / S288c) (Baker's yeast): HPT1 (Q04178; physiological direction right-to-left; experimental; PMID:18245832)
- Toxoplasma gondii: HPRT (Q26997; physiological direction right-to-left; experimental; PMID:10545171, PMID:11188695)
- Aciduliprofundum boonei (strain DSM 19572 / T469): hpt (B5IAJ6; by sequence model)
- Actinobacillus pleuropneumoniae serotype 5b (strain L20): gpt (A3MYX7; physiological direction right-to-left; by sequence model)
- Actinobacillus succinogenes (strain ATCC 55618 / DSM 22257 / CCUG 43843 / 130Z): gpt (A6VKR2; physiological direction right-to-left; by sequence model)
- Aeromonas hydrophila subsp. hydrophila (strain ATCC 7966 / DSM 30187 / BCRC 13018 / CCUG 14551 / JCM 1027 / KCTC 2358 / NCIMB 9240 / NCTC 8049): gpt (A0KNR2; physiological direction right-to-left; by sequence model)
- Aeromonas salmonicida (strain A449): gpt (A4SJF2; physiological direction right-to-left; by sequence model)
- Agrobacterium fabrum (strain C58 / ATCC 33970) (Agrobacterium tumefaciens (strain C58)): gpt (Q8UEM6; physiological direction right-to-left; by sequence model)
- Aliivibrio fischeri (strain ATCC 700601 / ES114) (Vibrio fischeri): gpt (Q5E6W3; physiological direction right-to-left; by sequence model)
- Aliivibrio salmonicida (strain LFI1238) (Vibrio salmonicida (strain LFI1238)): gpt (B6EIE9; physiological direction right-to-left; by sequence model)
- Aquifex aeolicus (strain VF5): hpt (O66821; physiological direction right-to-left; by similarity)
- Bacillus subtilis (strain 168): hprT (P37472; physiological direction right-to-left; by similarity)
- Bos taurus (Bovine): HPRT1 (Q3SZ18; physiological direction right-to-left; by similarity)
- Bradyrhizobium diazoefficiens (strain JCM 10833 / BCRC 13528 / IAM 13628 / NBRC 14792 / USDA 110): gpt (Q89IM4; physiological direction right-to-left; by sequence model)
- Brucella abortus (strain 2308): gpt (Q2YQ27; physiological direction right-to-left; by sequence model)
- Brucella anthropi (strain ATCC 49188 / DSM 6882 / CCUG 24695 / JCM 21032 / LMG 3331 / NBRC 15819 / NCTC 12168 / Alc 37) (Ochrobactrum anthropi): gpt (A6X0U5; physiological direction right-to-left; by sequence model)
- Brucella canis (strain ATCC 23365 / NCTC 10854 / RM-666): gpt (A9MB59; physiological direction right-to-left; by sequence model)
- Brucella melitensis biotype 1 (strain ATCC 23456 / CCUG 17765 / NCTC 10094 / 16M): gpt (Q8YH64; physiological direction right-to-left; by sequence model)
- Brucella suis (strain ATCC 23445 / NCTC 10510): gpt (B0CGJ6; physiological direction right-to-left; by sequence model)
- Brucella suis biovar 1 (strain 1330): gpt (Q8G0P3; physiological direction right-to-left; by sequence model)
- Buchnera aphidicola subsp. Acyrthosiphon pisum (strain APS) (Acyrthosiphon pisum symbiotic bacterium): hpt (P57291; physiological direction right-to-left; by similarity); gpt (P57339; physiological direction right-to-left; by sequence model)
- Buchnera aphidicola subsp. Baizongia pistaciae (strain Bp): gpt (Q89AN2; physiological direction right-to-left; by sequence model)
- Buchnera aphidicola subsp. Schizaphis graminum (strain Sg): gpt (Q8K9R8; physiological direction right-to-left; by sequence model); hpt (Q8K9U8; physiological direction right-to-left; by similarity)
- Canis lupus familiaris (Dog) (Canis familiaris): HPRT1 (Q6WIT9; physiological direction right-to-left; by similarity)
- Cereibacter sphaeroides (strain ATCC 17023 / DSM 158 / JCM 6121 / CCUG 31486 / LMG 2827 / NBRC 12203 / NCIMB 8253 / ATH 2.4.1.) (Rhodobacter sphaeroides): gpt (Q3J3Y6; physiological direction right-to-left; by sequence model)
- Cereibacter sphaeroides (strain ATCC 17025 / ATH 2.4.3) (Rhodobacter sphaeroides): gpt (A4WRD6; physiological direction right-to-left; by sequence model)
- Cereibacter sphaeroides (strain ATCC 17029 / ATH 2.4.9) (Rhodobacter sphaeroides): gpt (A3PIG2; physiological direction right-to-left; by sequence model)
- Chelativorans sp. (strain BNC1): gpt (Q11IP4; physiological direction right-to-left; by sequence model)
- Chromohalobacter israelensis (strain ATCC BAA-138 / DSM 3043 / CIP 106854 / NCIMB 13768 / 1H11) (Chromohalobacter salexigens): gpt (Q1QVR0; physiological direction right-to-left; by sequence model)
- Citrobacter koseri (strain ATCC BAA-895 / CDC 4225-83 / SGSC4696): gpt (A8AKQ0; physiological direction right-to-left; by sequence model)
- Cricetulus griseus (Chinese hamster) (Cricetulus barabensis griseus): HPRT1 (P00494; physiological direction right-to-left; by similarity)
- Crithidia fasciculata: HGPRT (Q27541)
- Cronobacter sakazakii (strain ATCC BAA-894) (Enterobacter sakazakii): gpt (A7MEN2; physiological direction right-to-left; by sequence model)
- Desulfotalea psychrophila (strain LSv54 / DSM 12343): gpt (Q6AQG4; physiological direction right-to-left; by sequence model)
- Dictyostelium discoideum (Social amoeba): hprT (Q54NJ8)
- Edwardsiella ictaluri (strain 93-146): gpt (C5B9M4; physiological direction right-to-left; by sequence model)
- Enterobacter sp. (strain 638): gpt (A4W6X0; physiological direction right-to-left; by sequence model)
- Enterococcus faecalis (strain ATCC 700802 / V583): hpt (Q839B2; physiological direction right-to-left; by similarity)
- Erwinia tasmaniensis (strain DSM 17950 / CFBP 7177 / CIP 109463 / NCPPB 4357 / Et1/99): gpt (B2VHN3; physiological direction right-to-left; by sequence model)
- Escherichia coli (strain 55989 / EAEC): gpt (B7L3Z0; physiological direction right-to-left; by sequence model)
- Escherichia coli (strain ATCC 8739 / DSM 1576 / NBRC 3972 / NCIMB 8545 / WDCM 00012 / Crooks): gpt (B1J0Z6; physiological direction right-to-left; by sequence model)
- Escherichia coli (strain K12 / DH10B): gpt (B1XDY1; physiological direction right-to-left; by sequence model)
- Escherichia coli (strain K12 / MC4100 / BW2952): gpt (C4ZT95; physiological direction right-to-left; by sequence model)
- Escherichia coli (strain SE11): gpt (B6I018; physiological direction right-to-left; by sequence model)
- Escherichia coli (strain SMS-3-5 / SECEC): gpt (B1LHT4; physiological direction right-to-left; by sequence model)
- Escherichia coli (strain UTI89 / UPEC): gpt (Q1RFT3; physiological direction right-to-left; by sequence model)
- Escherichia coli O127:H6 (strain E2348/69 / EPEC): gpt (B7UJC6; physiological direction right-to-left; by sequence model)
- Escherichia coli O139:H28 (strain E24377A / ETEC): gpt (A7ZHZ7; physiological direction right-to-left; by sequence model)
- Escherichia coli O157:H7: gpt (P0A9M6; physiological direction right-to-left; by sequence model)
- Escherichia coli O157:H7 (strain EC4115 / EHEC): gpt (B5Z1I2; physiological direction right-to-left; by sequence model)
- Escherichia coli O17:K52:H18 (strain UMN026 / ExPEC): gpt (B7N8G9; physiological direction right-to-left; by sequence model)
- Escherichia coli O1:K1 / APEC: gpt (A1A7U9; physiological direction right-to-left; by sequence model)
- Escherichia coli O45:K1 (strain S88 / ExPEC): gpt (B7MC88; physiological direction right-to-left; by sequence model)
- Escherichia coli O6:H1 (strain CFT073 / ATCC 700928 / UPEC): hpt (P0A9M3; physiological direction right-to-left; by similarity); gpt (Q8FKM7; physiological direction right-to-left; by sequence model)
- Escherichia coli O6:K15:H31 (strain 536 / UPEC): gpt (Q0TL78; physiological direction right-to-left; by sequence model)
- Escherichia coli O7:K1 (strain IAI39 / ExPEC): gpt (B7NK87; physiological direction right-to-left; by sequence model)
- Escherichia coli O8 (strain IAI1): gpt (B7M267; physiological direction right-to-left; by sequence model)
- Escherichia coli O81 (strain ED1a): gpt (B7MQ74; physiological direction right-to-left; by sequence model)
- Escherichia coli O9:H4 (strain HS): gpt (A7ZWK1; physiological direction right-to-left; by sequence model)
- Escherichia fergusonii (strain ATCC 35469 / DSM 13698 / CCUG 18766 / IAM 14443 / JCM 21226 / LMG 7866 / NBRC 102419 / NCTC 12128 / CDC 0568-73): gpt (B7LNG2; physiological direction right-to-left; by sequence model)
- Ferroglobus placidus (strain DSM 10642 / AEDII12DO): hpt (D3S0H7; by sequence model)
- Gallus gallus (Chicken): HPRT1 (Q9W719; physiological direction right-to-left; by similarity)
- Gluconobacter oxydans (strain 621H) (Gluconobacter suboxydans): gpt (Q5FUI1; physiological direction right-to-left; by sequence model)
- Haemophilus ducreyi (strain 35000HP / ATCC 700724): gpt (Q7VKP2; physiological direction right-to-left; by sequence model)
- Haemophilus influenzae (strain 86-028NP): gpt2 (Q4QMM6; physiological direction right-to-left; by sequence model); gpt1 (Q4QMP2; physiological direction right-to-left; by sequence model)
- Haemophilus influenzae (strain ATCC 51907 / DSM 11121 / KW20 / Rd): gpt1 (P43859; physiological direction right-to-left; by sequence model); hpt (P45078; physiological direction right-to-left; by similarity)
- Histophilus somni (strain 129Pt) (Haemophilus somnus): gpt (Q0I1C0; physiological direction right-to-left; by sequence model)
- Histophilus somni (strain 2336) (Haemophilus somnus): gpt (B0UWV5; physiological direction right-to-left; by sequence model)
- Idiomarina loihiensis (strain ATCC BAA-735 / DSM 15497 / L2-TR): gpt (Q5QW45; physiological direction right-to-left; by sequence model)
- Jannaschia sp. (strain CCS1): gpt (Q28PG8; physiological direction right-to-left; by sequence model)
- Klebsiella pneumoniae subsp. pneumoniae (strain ATCC 700721 / MGH 78578): gpt (A6T532; physiological direction right-to-left; by sequence model)
- Klebsiella variicola (strain 342) (Klebsiella pneumoniae): gpt (B5Y1E0; physiological direction right-to-left; by sequence model)
- Lactococcus lactis subsp. lactis (strain IL1403) (Streptococcus lactis): hpt (Q02522; physiological direction right-to-left; by similarity)
- Leishmania donovani: (P43152)
- Listeria innocua serovar 6a (strain ATCC BAA-680 / CLIP 11262): tilS/hprT (Q92F56)
- Listeria monocytogenes serotype 4b (strain F2365): tilS/hprT (Q724J4)
- Listeria monocytogenes serovar 1/2a (strain ATCC BAA-679 / EGD-e): tilS/hprT (Q8YAC7)
- Macaca fascicularis (Crab-eating macaque) (Cynomolgus monkey): HPRT1 (Q6LDD9; physiological direction right-to-left; by similarity)
- Mannheimia succiniciproducens (strain KCTC 0769BP / MBEL55E): gpt (Q65QN6; physiological direction right-to-left; by sequence model)
- Meriones unguiculatus (Mongolian jird) (Gerbillus unguiculatus): HPRT1 (P47959; physiological direction right-to-left; by similarity)
- Mesorhizobium japonicum (strain LMG 29417 / CECT 9101 / MAFF 303099) (Mesorhizobium loti (strain MAFF 303099)): gpt (Q98NH3; physiological direction right-to-left; by sequence model)
- Methanobacterium lacus (strain AL-21): hpt (F0T7W2; by sequence model)
- Methanobacterium paludis (strain DSM 25820 / JCM 18151 / SWAN1): hpt (F6D512; by sequence model)
- Methanobrevibacter ruminantium (strain ATCC 35063 / DSM 1093 / JCM 13430 / OCM 146 / M1) (Methanobacterium ruminantium): hpt (D3DYU7; by sequence model)
- Methanocaldococcus fervens (strain DSM 4213 / JCM 15782 / AG86) (Methanococcus fervens): hpt (C7P7L7; by sequence model)
- Methanocaldococcus infernus (strain DSM 11812 / JCM 15783 / ME): hpt (D5VT38; by sequence model)
- Methanocaldococcus jannaschii (strain ATCC 43067 / DSM 2661 / JAL-1 / JCM 10045 / NBRC 100440) (Methanococcus jannaschii): hpt (Q59049; by sequence model)
- Methanocaldococcus sp. (strain FS406-22): hpt (D3S8C7; by sequence model)
- Methanocaldococcus vulcanius (strain ATCC 700851 / DSM 12094 / M7) (Methanococcus vulcanius): hpt (C9RH78; by sequence model)
- Methanocella arvoryzae (strain DSM 22066 / NBRC 105507 / MRE50): hpt (Q0W496; by sequence model)
- Methanocella paludicola (strain DSM 17711 / JCM 13418 / NBRC 101707 / SANAE): hpt (D1YVK0; by sequence model)
- Methanococcoides burtonii (strain DSM 6242 / NBRC 107633 / OCM 468 / ACE-M): hpt (Q12W31; by sequence model)
- Methanococcus aeolicus (strain ATCC BAA-1280 / DSM 17508 / OCM 812 / Nankai-3): hpt (A6UX50; by sequence model)
- Methanococcus maripaludis (strain C5 / ATCC BAA-1333): hpt (A4G043; by sequence model)
- Methanococcus maripaludis (strain C6 / ATCC BAA-1332): hpt (A9A8E9; by sequence model)
- Methanococcus maripaludis (strain C7 / ATCC BAA-1331): hpt (A6VID5; by sequence model)
- Methanococcus maripaludis (strain DSM 14266 / JCM 13030 / NBRC 101832 / S2 / LL): hpt (Q6M0X3)
- Methanococcus vannielii (strain ATCC 35089 / DSM 1224 / JCM 13029 / OCM 148 / SB): hpt (A6URC7; by sequence model)
- Methanococcus voltae (strain ATCC BAA-1334 / A3): hpt (D7DQT8; by sequence model)
- Methanocorpusculum labreanum (strain ATCC 43576 / DSM 4855 / Z): hpt (A2SPY9; by sequence model)
- Methanohalobium evestigatum (strain ATCC BAA-1072 / DSM 3721 / NBRC 107634 / OCM 161 / Z-7303): hpt (D7E9E7; by sequence model)
- Methanohalophilus mahii (strain ATCC 35705 / DSM 5219 / SLP): hpt (D5E7U7; by sequence model)
- Methanopyrus kandleri (strain AV19 / DSM 6324 / JCM 9639 / NBRC 100938): hpt (Q8TXQ0; by sequence model)
- Methanosalsum zhilinae (strain DSM 4017 / NBRC 107636 / OCM 62 / WeN5) (Methanohalophilus zhilinae): hpt (F7XQS2; by sequence model)
- Methanosarcina acetivorans (strain ATCC 35395 / DSM 2834 / JCM 12185 / C2A): hpt (Q8TSS8)
- Methanosarcina barkeri (strain Fusaro / DSM 804): hpt (Q46C14; by sequence model)
- Methanosarcina mazei (strain ATCC BAA-159 / DSM 3647 / Goe1 / Go1 / JCM 11833 / OCM 88) (Methanosarcina frisia): hpt (Q8PVT4; by sequence model)
- Methanosphaerula palustris (strain ATCC BAA-1556 / DSM 19958 / E1-9c): hpt (B8GDM8; by sequence model)
- Methanospirillum hungatei JF-1 (strain ATCC 27890 / DSM 864 / NBRC 100397 / JF-1): hpt (Q2FSD3; by sequence model)
- Methanothermobacter thermautotrophicus (strain ATCC 29096 / DSM 1053 / JCM 10044 / NBRC 100330 / Delta H) (Methanobacterium thermoautotrophicum): hpt (O27375; by sequence model)
- Methanothermococcus okinawensis (strain DSM 14208 / JCM 11175 / IH1): hpt (F8AJL1; by sequence model)
- Methanothermus fervidus (strain ATCC 43054 / DSM 2088 / JCM 10308 / V24 S): hpt (E3GW42; by sequence model)
- Methanothrix soehngenii (strain ATCC 5969 / DSM 3671 / JCM 10134 / NBRC 103675 / OCM 69 / GP-6) (Methanosaeta concilii): hpt (F4BT36; by sequence model)
- Methanothrix thermoacetophila (strain DSM 6194 / JCM 14653 / NBRC 101360 / PT) (Methanosaeta thermophila): hpt (A0B870; by sequence model)
- Methanotorris igneus (strain DSM 5666 / JCM 11834 / Kol 5): hpt (F6BB32; by sequence model)
- Mus musculus (Mouse): Hprt1 (P00493; physiological direction right-to-left; by similarity)
- Mus spretus (Western Mediterranean mouse) (Mus musculus spretus): Hprt1 (Q64531; physiological direction right-to-left; by similarity)
- Mycobacterium avium: hpt (P96794; physiological direction right-to-left; by similarity)
- Mycobacterium bovis (strain ATCC BAA-935 / AF2122/97): hpt (P0A5T1; physiological direction right-to-left; by similarity)
- Mycobacterium leprae (strain TN): hpt (O69537; physiological direction right-to-left; by similarity)
- Mycobacterium tuberculosis (strain CDC 1551 / Oshkosh): hpt (P9WHQ8; physiological direction right-to-left; by similarity)
- Mycoplasmoides genitalium (strain ATCC 33530 / DSM 19775 / NCTC 10195 / G37) (Mycoplasma genitalium): hpt (P47696; physiological direction right-to-left; by similarity)
- Mycoplasmoides pneumoniae (strain ATCC 29342 / M129 / Subtype 1) (Mycoplasma pneumoniae): hpt (P75119; physiological direction right-to-left; by similarity)
- Nitratidesulfovibrio vulgaris (strain ATCC 29579 / DSM 644 / CCUG 34227 / NCIMB 8303 / VKM B-1760 / Hildenborough) (Desulfovibrio vulgaris): gpt (Q72D63; physiological direction right-to-left; by sequence model)
- Nitratidesulfovibrio vulgaris (strain DP4) (Desulfovibrio vulgaris): gpt (A1VES8; physiological direction right-to-left; by sequence model)
- Nitrobacter hamburgensis (strain DSM 10229 / NCIMB 13809 / X14): gpt (Q1QK75; physiological direction right-to-left; by sequence model)
- Nitrobacter winogradskyi (strain ATCC 25391 / DSM 10237 / CIP 104748 / NCIMB 11846 / Nb-255): gpt (Q3SQJ9; physiological direction right-to-left; by sequence model)
- Oleidesulfovibrio alaskensis (strain ATCC BAA-1058 / DSM 17464 / G20) (Desulfovibrio alaskensis): gpt (Q311U1; physiological direction right-to-left; by sequence model)
- Pan troglodytes (Chimpanzee): HPRT1 (A5A6I1; physiological direction right-to-left; by similarity)
- Pasteurella multocida (strain Pm70): gpt (Q9CL73; physiological direction right-to-left; by sequence model)
- Pectobacterium atrosepticum (strain SCRI 1043 / ATCC BAA-672) (Erwinia carotovora subsp. atroseptica): gpt (Q6D1I0; physiological direction right-to-left; by sequence model)
- Pectobacterium carotovorum subsp. carotovorum (strain PC1): gpt (C6DCY0; physiological direction right-to-left; by sequence model)
- Photobacterium profundum (strain SS9): gpt (Q6LTX6; physiological direction right-to-left; by sequence model)
- Photorhabdus laumondii subsp. laumondii (strain DSM 15139 / CIP 105565 / TT01) (Photorhabdus luminescens subsp. laumondii): gpt (Q7N7B4; physiological direction right-to-left; by sequence model)
- Plasmodium falciparum (isolate FCR-3 / Gambia): LACZ (P20035; physiological direction right-to-left; by similarity)
- Plasmodium falciparum (isolate K1 / Thailand): LACZ (P07833; physiological direction right-to-left; by similarity)
- Proteus mirabilis (strain HI4320): gpt (B4EUU7; physiological direction right-to-left; by sequence model)
- Rattus norvegicus (Rat): Hprt1 (P27605; physiological direction right-to-left; by similarity)
- Rhizobium etli (strain ATCC 51251 / DSM 11541 / JCM 21823 / NBRC 15573 / CFN 42): gpt (Q2K9D7; physiological direction right-to-left; by sequence model)
- Rhizobium johnstonii (strain DSM 114642 / LMG 32736 / 3841) (Rhizobium leguminosarum bv. viciae): gpt (Q1MHW9; physiological direction right-to-left; by sequence model)
- Rhizobium meliloti (strain 1021) (Ensifer meliloti) (Sinorhizobium meliloti): gpt (Q92PU1; physiological direction right-to-left; by sequence model)
- Rhodobacter capsulatus (strain ATCC BAA-309 / NBRC 16581 / SB1003): hpt (P37171; physiological direction right-to-left; by similarity)
- Rhodopseudomonas palustris (strain ATCC BAA-98 / CGA009): gpt (Q6N7S7; physiological direction right-to-left; by sequence model)
- Rhodopseudomonas palustris (strain BisB18): gpt (Q212I9; physiological direction right-to-left; by sequence model)
- Rhodopseudomonas palustris (strain BisB5): gpt (Q138L1; physiological direction right-to-left; by sequence model)
- Rhodopseudomonas palustris (strain HaA2): gpt (Q2IV51; physiological direction right-to-left; by sequence model)
- Roseobacter denitrificans (strain ATCC 33942 / OCh 114) (Erythrobacter sp. (strain OCh 114)) (Roseobacter denitrificans): gpt (Q163Y8; physiological direction right-to-left; by sequence model)
- Ruegeria pomeroyi (strain ATCC 700808 / DSM 15171 / DSS-3) (Silicibacter pomeroyi): gpt (Q5LRI5; physiological direction right-to-left; by sequence model)
- Ruegeria sp. (strain TM1040) (Silicibacter sp.): gpt (Q1GHI7; physiological direction right-to-left; by sequence model)
- Salmonella agona (strain SL483): gpt (B5EWK0; physiological direction right-to-left; by sequence model)
- Salmonella arizonae (strain ATCC BAA-731 / CDC346-86 / RSK2980): gpt (A9MNR9; physiological direction right-to-left; by sequence model)
- Salmonella choleraesuis (strain SC-B67): gpt (Q57ST7; physiological direction right-to-left; by sequence model)
- Salmonella dublin (strain CT_02021853): gpt (B5FJW9; physiological direction right-to-left; by sequence model)
- Salmonella enteritidis PT4 (strain P125109): gpt (B5R4S1; physiological direction right-to-left; by sequence model)
- Salmonella gallinarum (strain 287/91 / NCTC 13346): gpt (B5R5R4; physiological direction right-to-left; by sequence model)
- Salmonella heidelberg (strain SL476): gpt (B4T7Q0; physiological direction right-to-left; by sequence model)
- Salmonella newport (strain SL254): gpt (B4SVV9; physiological direction right-to-left; by sequence model)
- Salmonella paratyphi A (strain AKU_12601): gpt (B5BDQ2; physiological direction right-to-left; by sequence model)
- Salmonella paratyphi A (strain ATCC 9150 / SARB42): gpt (Q5PF80; physiological direction right-to-left; by sequence model)
- Salmonella paratyphi B (strain ATCC BAA-1250 / SPB7): gpt (A9MY09; physiological direction right-to-left; by sequence model)
- Salmonella paratyphi C (strain RKS4594): gpt (C0Q6T6; physiological direction right-to-left; by sequence model)
- Salmonella schwarzengrund (strain CVM19633): gpt (B4TZ85; physiological direction right-to-left; by sequence model)
- Salmonella typhi: gpt (P0A278; physiological direction right-to-left; by sequence model)
- Salmonella typhimurium (strain LT2 / SGSC1412 / ATCC 700720): hpt (O33799; physiological direction right-to-left; by similarity); gpt (P0A277; physiological direction right-to-left; by sequence model)
- Schistosoma mansoni (Blood fluke): HGPRT (P09383)
- Schizosaccharomyces pombe (strain 972 / ATCC 24843) (Fission yeast): hpt1 (O13917; physiological direction right-to-left; by similarity)
- Serratia proteamaculans (strain 568): gpt (A8GAD0; physiological direction right-to-left; by sequence model)
- Shigella boydii serotype 18 (strain CDC 3083-94 / BS512): gpt (B2U3S9; physiological direction right-to-left; by sequence model)
- Shigella boydii serotype 4 (strain Sb227): gpt (Q325P8; physiological direction right-to-left; by sequence model)
- Shigella dysenteriae serotype 1 (strain Sd197): gpt (Q32J21; physiological direction right-to-left; by sequence model)
- Shigella flexneri: hpt (P0A9M4; physiological direction right-to-left; by similarity); gpt (P0A9M7; physiological direction right-to-left; by sequence model)
- Shigella flexneri serotype 5b (strain 8401): gpt (Q0T7Q9; physiological direction right-to-left; by sequence model)
- Shigella sonnei (strain Ss046): gpt (Q3Z599; physiological direction right-to-left; by sequence model)
- Sinorhizobium medicae (strain WSM419) (Ensifer medicae): gpt (A6U9A2; physiological direction right-to-left; by sequence model)
- Sodalis glossinidius (strain morsitans): gpt (Q2NVF2; physiological direction right-to-left; by sequence model)
- Staphylococcus aureus (strain COL): hpt (Q5HIG5; physiological direction right-to-left; by similarity)
- Staphylococcus aureus (strain MRSA252): hpt (Q6GJG1; physiological direction right-to-left; by similarity)
- Staphylococcus aureus (strain MSSA476): hpt (Q6GBX8; physiological direction right-to-left; by similarity)
- Staphylococcus aureus (strain MW2): hpt (P65828; physiological direction right-to-left; by similarity)
- Staphylococcus aureus (strain Mu50 / ATCC 700699): hpt (P65827; physiological direction right-to-left; by similarity)
- Staphylococcus aureus (strain N315): hpt (P99085; physiological direction right-to-left; by similarity)
- Staphylococcus epidermidis (strain ATCC 12228 / FDA PCI 1200): hpt (Q8CQV4; physiological direction right-to-left; by similarity)
- Staphylococcus epidermidis (strain ATCC 35984 / DSM 28319 / BCRC 17069 / CCUG 31568 / BM 3577 / RP62A): hpt (Q5HRP4; physiological direction right-to-left; by similarity)
- Streptococcus agalactiae serotype III (strain NEM316): hpt (Q8E7Y1; physiological direction right-to-left; by similarity)
- Streptococcus agalactiae serotype V (strain ATCC BAA-611 / 2603 V/R): hpt (Q8E2H3; physiological direction right-to-left; by similarity)
- Streptococcus mutans serotype c (strain ATCC 700610 / UA159): hpt (Q8DWM8; physiological direction right-to-left; by similarity)
- Streptococcus pneumoniae (strain ATCC BAA-255 / R6): hpt (Q8DRP8; physiological direction right-to-left; by similarity)
- Streptococcus pneumoniae serotype 4 (strain ATCC BAA-334 / TIGR4): hpt (Q97TC4; physiological direction right-to-left; by similarity)
- Streptococcus pyogenes serotype M18 (strain MGAS8232): hpt (Q7CNQ9; physiological direction right-to-left; by similarity)
- Streptococcus pyogenes serotype M3 (strain ATCC BAA-595 / MGAS315): hpt (P0DD40; physiological direction right-to-left; by similarity)
- Streptococcus pyogenes serotype M3 (strain SSI-1): hpt (P0DD41; physiological direction right-to-left; by similarity)
- Streptococcus pyogenes serotype M6 (strain ATCC BAA-946 / MGAS10394): hpt (Q5XEL6; physiological direction right-to-left; by similarity)
- Streptococcus thermophilus (strain ATCC BAA-250 / LMG 18311): hpt (Q5M6K8; physiological direction right-to-left; by similarity)
- Streptococcus thermophilus (strain CNRZ 1066): hpt (Q5M216; physiological direction right-to-left; by similarity)
- Sus scrofa (Pig): HPRT1 (Q45FY6; physiological direction right-to-left; by similarity)
- Tritrichomonas foetus (Trichomonas foetus) (Tritrichomonas suis): HPT (P51900; physiological direction right-to-left; by similarity)
- Trypanosoma brucei brucei: HGPRT (Q07010)
- Vibrio atlanticus (strain LGP32) (Vibrio splendidus (strain Mel32)): gpt (B7VJB5; physiological direction right-to-left; by sequence model)
- Vibrio campbellii (strain ATCC BAA-1116): gpt (A7MWU9; physiological direction right-to-left; by sequence model)
- Vibrio cholerae serotype O1 (strain ATCC 39315 / El Tor Inaba N16961): gpt (Q9KPT5; physiological direction right-to-left; by sequence model)
- Vibrio cholerae serotype O1 (strain ATCC 39541 / Classical Ogawa 395 / O395): gpt (A5F5Y8; physiological direction right-to-left; by sequence model)
- Vibrio cholerae serotype O1 (strain M66-2): gpt (C3LQ49; physiological direction right-to-left; by sequence model)
- Vibrio harveyi (Beneckea harveyi): hpt (P18134; physiological direction right-to-left; by similarity)
- Vibrio parahaemolyticus serotype O3:K6 (strain RIMD 2210633): gpt (Q87RV3; physiological direction right-to-left; by sequence model)
- Vibrio vulnificus (strain CMCP6): gpt (Q8DF90; physiological direction right-to-left; by sequence model)
- Vibrio vulnificus (strain YJ016): gpt (Q7MN62; physiological direction right-to-left; by sequence model)
- Yersinia enterocolitica serotype O:8 / biotype 1B (strain NCTC 13174 / 8081): gpt (A1JNY0; physiological direction right-to-left; by sequence model)
- Yersinia pestis: gpt (Q8ZC05; physiological direction right-to-left; by sequence model)
- Yersinia pestis (strain Pestoides F): gpt (A4TPK4; physiological direction right-to-left; by sequence model)
- Yersinia pestis bv. Antiqua (strain Angola): gpt (A9R2X4; physiological direction right-to-left; by sequence model)
- Yersinia pestis bv. Antiqua (strain Antiqua): gpt (Q1C4E3; physiological direction right-to-left; by sequence model)
- Yersinia pestis bv. Antiqua (strain Nepal516): gpt (Q1CLD0; physiological direction right-to-left; by sequence model)
- Yersinia pseudotuberculosis serotype I (strain IP32953): gpt (Q66DZ2; physiological direction right-to-left; by sequence model)
- Yersinia pseudotuberculosis serotype IB (strain PB1/+): gpt (B2K658; physiological direction right-to-left; by sequence model)
- Yersinia pseudotuberculosis serotype O:1b (strain IP 31758): gpt (A7FLI5; physiological direction right-to-left; by sequence model)
- Yersinia pseudotuberculosis serotype O:3 (strain YPIII): gpt (B1JIH6; physiological direction right-to-left; by sequence model)

Literature: PMID:18245832, PMID:12070315

Enzyme classification: EC 2.4.2.8, hypoxanthine phosphoribosyltransferase
Gene Ontology function: GO:0004422 hypoxanthine phosphoribosyltransferase activity
Cross-references: EcoCyc HYPOXANPRIBOSYLTRAN-RXN; MetaCyc HYPOXANPRIBOSYLTRAN-RXN; KEGG R01132
Rhea entry RHEA:17973.
